Pathway: coenzyme A biosynthesis
Organism: Phenylobacterium zucineum (strain HLK1)

Class: Cofactor biosynthesis

Sub-pathway: CoA from (R)-pantothenate
Step 1 of 5: Type III pantothenate kinase, gene coaX (PHZ_c1789), UniProt B4RC03, EC 2.7.1.33
  (R)-pantothenate + ATP = (R)-4'-phosphopantothenate + ADP + H(+) [RHEA:16373]
  Cofactors: NH4(+), K(+)
  Location: Cytoplasm
  Evidence for the pathway: by sequence model
